MNXR167579: reaction in the MetaNetX namespace

Reaction: (2E)-decenedioyl-CoA + H2O2 = decanedioyl-CoA + O2
Mass and charge balanced.
Compounds:
- (2E)-decenedioyl-CoA (MNXM145958; chebi:76347), C31H45N7O19P3S, charge -5, SMILES CC(C)(COP(=O)([O-])OP(=O)([O-])OC[C@H]1O[C@@H](N2C=NC3=C2N=CN=C3N)[C@H](O)[C@@H]1OP(=O)([O-])[O-])[C@@H](O)C(=O)NCCC(=O)NCCSC(=O)/C=C/CCCCCCC(=O)[O-]
- H2O2 (MNXM732620; chebi:16240), H2O2, charge 0, SMILES [H]OO[H]
- decanedioyl-CoA (MNXM726242; chebi:76316), C31H47N7O19P3S, charge -5, SMILES CC(C)(COP(=O)([O-])OP(=O)([O-])OC[C@H]1O[C@@H](N2C=NC3=C2N=CN=C3N)[C@H](O)[C@@H]1OP(=O)([O-])[O-])[C@@H](O)C(=O)NCCC(=O)NCCSC(=O)CCCCCCCCC(=O)[O-]
- O2 (MNXM735438; chebi:15379), O2, charge 0, SMILES O=O

The same reaction in each source database:
- Rhea 39087: decanedioyl-CoA + O2 = (2E)-decenedioyl-CoA + H2O2
